# DNA-dependent protein kinase catalytic subunit (gene PRKDC, UniProt P78527, HMDBP01324, locus 8q11); also called DNA-PK catalytic subunit, DNA-PKcs, DNPK1, p460

Organism: Homo sapiens
Type: enzyme
EC: 2.7.11.1
Location: Nucleus
General function: Involved in binding
Specific function: Serine/threonine-protein kinase that acts as a molecular sensor for DNA damage. Involved in DNA nonhomologous end joining (NHEJ) required for double-strand break (DSB) repair and V(D)J recombination. Must be bound to DNA to express its catalytic properties. Promotes processing of hairpin DNA structures in V(D)J recombination by activation of the hairpin endonuclease artemis (DCLRE1C). The assembly of the DNA-PK complex at DNA ends is also required for the NHEJ ligation step. Required to protect and align broken ends of DNA. May also act as a scaffold protein to aid the localization of DNA repair proteins to the site of damage. Found at the ends of chromosomes, suggesting a further role in the maintenance of telomeric stability and the prevention of chromosomal end fusion. Also involved in modulation of transcription. Recognizes the substrate consensus sequence [ST]-Q. Phosphorylates 'Ser-139' of histone variant H2AX/H2AFX, thereby regulating DNA damage response mechanism. Phosphorylates DCLRE1C, c-Abl/ABL1, histone H1, HSPCA, c-jun/JUN, p53/TP53, PARP1, POU2F1, DHX9, SRF, XRCC1, XRCC1, XRCC4, XRCC5, XRCC6, WRN, MYC and RFA2. Can phosphorylate C1D not only in the presence of linear DNA but also in the presence of supercoiled DNA. Ability to phosphorylate TP53/p53 in the presence of supercoiled DNA is dependent on C1D
Domains: PI3_PI4_kinase (PF00454), FAT (PF02259), FATC (PF02260), NUC194 (PF08163)

## Associated metabolites
Adenosine triphosphate; ADP

## Gene Ontology
Component: nucleus; intracellular membrane-bounded organelle; membrane-bounded organelle; organelle
Function: catalytic activity; dna-dependent protein kinase activity; protein serine/threonine kinase activity; protein kinase activity; dna binding; nucleic acid binding; phosphotransferase activity, alcohol group as acceptor; atp binding; adenyl ribonucleotide binding; adenyl nucleotide binding; purine nucleoside binding; nucleoside binding; binding; transferase activity; transferase activity, transferring phosphorus-containing groups; kinase activity
Process: double-strand break repair via nonhomologous end joining; non-recombinational repair; metabolic process; dna repair; dna metabolic process; cellular macromolecule metabolic process; macromolecule metabolic process

## References
PMID 19608861, PMID 18669648, PMID 19690332, PMID 18691976, PMID 19369195, PMID 15302935, PMID 17081983, PMID 19413330, PMID 17525332, PMID 18083107, PMID 17344846, PMID 10467406, PMID 16565220, PMID 9766667, PMID 15456891, PMID 20427287, PMID 15758953, PMID 7671312, PMID 11418067, PMID 9284934, PMID 7638222, PMID 7594449, PMID 2507541, PMID 2247066, PMID 1597196, PMID 8407951, PMID 8464713, PMID 8804412, PMID 8917110, PMID 9363941, PMID 9372844, PMID 9362500, PMID 9139719, PMID 9679063, PMID 9442054, PMID 9435225, PMID 10026262, PMID 12186630, PMID 11955432, PMID 12509254, PMID 12231622, PMID 11889123, PMID 12649176, PMID 14612514, PMID 14627815, PMID 15071507, PMID 14744996, PMID 15574326, PMID 14704337, PMID 16046194, PMID 15811628, PMID 15936993, PMID 16397295, PMID 15592499